Organism: Mus musculus

Receptors in cell-cell communication lists:
- Cd8a (T-cell surface glycoprotein CD8 alpha chain): listed by CellChatDB v2; MHC-I signalling; cell-cell contact; KEGG: mmu04514
- Cd8b1: listed by CellChatDB v2; MHC-I signalling; cell-cell contact; KEGG: mmu04514

Ligand: H2-T27